# Ulotaront hydrochloride (JAN/USAN)
KEGG drug D12475

[Properties]
* Formula: C9H13NOS. HCl
* Exact mass: 219.0485
* Mol weight: 219.73

[Efficacy]
* Neuroleptic, Trace amine associated receptor agonist

[Targets]
* TAAR1
* HTR1A

[Pathways of the targets]
* Neuroactive ligand-receptor interaction (hsa04080)
* Serotonergic synapse (hsa04726)

[Classification]
* Target-based classification of drugs > G Protein-coupled receptors > Rhodopsin family > Serotonin > HTR1A
* Target-based classification of drugs > G Protein-coupled receptors > Rhodopsin family > Trace amine > TAAR1

[Comment]
* Chemical structure group: DG03247

[Cross-references]
* CAS: 1310422-41-3
* PubChem: 497620888
